MIBiG BGC0000247: mithramycin

Organism: Streptomyces argillaceus (NCBI taxon 41951)
Biosynthetic class: PKS, Type II; saccharide, oligosaccharide (glycosyltransferase mtmGIV (evidence: Activity assay); glycosyltransferase mtmGIV (evidence: Activity assay); glycosyltransferase mtmGIII (evidence: Knock-out construct); glycosyltransferase mtmGII (evidence: Knock-out construct); glycosyltransferase mtmGI (evidence: Knock-out construct))
Locus: X89899.2. Evidence linking the locus to the compound: Knock-out studies; Enzymatic assays
Annotation: completeness complete, quality questionable.

Compounds
- mithramycin: also called Mitramycin, Plicamycin, Aureolic Acid; C52H76O24, 1084.4727 Da; SMILES C[C@@H]1[C@H]([C@@H](C[C@@H](O1)O[C@@H]2C[C@@H](O[C@@H]([C@H]2O)C)OC3=CC4=CC5=C(C(=O)[C@H]([C@@H](C5)[C@@H](C(=O)[C@H]([C@@H](C)O)O)OC)O[C@H]6C[C@H]([C@@H]([C@H](O6)C)O)O[C@H]7C[C@H]([C@H]([C@H](O7)C)O)O[C@H]8C[C@]([C@@H]([C@H](O8)C)O)(C)O)C(=C4C(=C3C)O)O)O)O; bioactivity: antibacterial, cytotoxic

Genes, in cluster order
- CAK50769.1: membrane protein. predicted role: transport
- mtmR (CAK50770.1): mithramycin regulator MtmR. predicted role: regulatory
- mtmZ (CAK50771.1): putative thioesterase. predicted role: biosynthetic, additional; domain order Thioesterase
- mtmA (CAK50772.1): AdoMet synthetase and MTHF reductase fusion
- mtmH (CAK50773.1): adoHcyase. predicted role: biosynthetic, additional; domains 2-Hacid_dh_C
- mtmD (CAK50774.1): dTDP-glucose synthase. predicted role: biosynthetic, additional; domains NTP_transf_3
- mtmE (CAK50775.1): dTDP-glucose 4,6-dehydratase. predicted role: biosynthetic, additional; domain order NAD_binding_4
- mtmTII (CAK50776.1): ketoreductase. predicted role: biosynthetic, additional; domain order PKS_KR
- mtmOII (CAK50777.1): oxygenase. predicted role: biosynthetic, additional; domains DAO
- mtmOIII (CAK50778.1): oxygenase
- mtmL (CAK50779.1): acyl CoA ligase. predicted role: biosynthetic, additional; domain order AMP-binding
- mtmQ (CAA61987.1): aromatase. predicted role: biosynthetic, additional; domain order Polyketide_cyc2
- mtmX (CAA61988.1): cyclase
- mtmP (CAA61989.1): ketoacyl synthase. predicted role: biosynthetic; domain order PKS_KS(Iterative-KS)
- mtmK (CAA61990.1): mtmK protein. predicted role: biosynthetic; domain order PKS_KS(Iterative-KS)
- mtmS (CAA61991.1): acyl carrier protein. predicted role: biosynthetic, additional; domain order ACP
- mtmTI (CAK50780.1): ketoreductase. predicted role: biosynthetic, additional; domain order PKS_KR
- mtmOI (CAK50781.1): oxygenase. predicted role: biosynthetic, additional; domains DAO
- mtmY (CAK50782.1): cyclase
- mtmTIII (CAK50783.1): ketoreductase. predicted role: biosynthetic, additional; domain order PKS_KR
- mtmC (CAK50784.1): D-mycarose 3-C-methyltransferase and 4-D-olivosyl-ketoreductase
- mtmU (CAK50785.1): D-oliose 4-ketoreductase. predicted role: biosynthetic, additional
- mtmV (CAK50786.1): D-olivose, D-oliose and D-mycarose 2,3-dehydratase
- mtmW (CAK50787.1): putative side chain reductase. predicted role: biosynthetic, additional
- mtmGIV (CAK50788.1): glycosyltransferase. predicted role: biosynthetic; domains MGT
- mtmGIII (CAK50789.1): glycosyltransferase. predicted role: biosynthetic; domains MGT
- mtmMII (CAK50790.1): C-methyltransferase. predicted role: biosynthetic, additional
- mtmMI (CAK50791.1): O-methyltransferase. predicted role: biosynthetic, additional
- mtmGII (CAK50792.1): glycosyltransferase. predicted role: biosynthetic; domains MGT
- mtmGI (CAK50793.1): glycosyltransferase. predicted role: biosynthetic; domains MGT
- mtmOIV (CAK50794.2): oxygenase. predicted role: biosynthetic, additional
- mtrX (CAK50795.1): MtrX. predicted role: transport
- mtrY (CAK50796.1): MtrY protein. predicted role: regulatory
- mtrA (CAK50797.1). predicted role: transport
- mtrB (CAK50798.1). predicted role: transport

References: PMID 8654997, PMID 9150235, PMID 10102355, PMID 11254130, PMID 8807845, PMID 8757400, PMID 9375253, PMID 9733697, PMID 9882681, PMID 9889148, PMID 9917296, PMID 10660060, PMID 10760873, PMID 10652287, PMID 10779713, PMID 11853433, PMID 12022840, PMID 12733914, PMID 12813091, PMID 14660589, PMID 15712316